Organism: Photorhabdus laumondii subsp. laumondii (strain DSM 15139 / CIP 105565 / TT01) (Photorhabdus luminescens subsp. laumondii)

Regulator: Arginine repressor, gene argR (plu4548), UniProt Q7MYW8
  Location: Cytoplasm
  Function: Regulates arginine biosynthesis genes.

Sub-pathway: L-ornithine from N(2)-acetyl-L-ornithine (linear)
Step 1 of 1: Acetylornithine deacetylase, gene argE (plu4745), UniProt Q7MYD5, EC 3.5.1.16
  N(2)-acetyl-L-ornithine + H2O = L-ornithine + acetate [RHEA:15941]
  Cofactors: Zn(2+), Co(2+), glutathione
  Location: Cytoplasm
  Function: Catalyzes the hydrolysis of the amide bond of N(2)-acetylated L-amino acids. Cleaves the acetyl group from N-acetyl-L-ornithine to form L-ornithine, an intermediate in L-arginine biosynthesis pathway, and a branchpoint in the synthesis of polyamines.
  Evidence for the pathway: by sequence model

Sub-pathway: N(2)-acetyl-L-ornithine from L-glutamate
Step 1 of 4: Amino-acid acetyltransferase, gene argA (plu0644), UniProt Q7N8S4, EC 2.3.1.1
  L-glutamate + acetyl-CoA = N-acetyl-L-glutamate + CoA + H(+) [RHEA:24292]
  Location: Cytoplasm
  Evidence for the pathway: by sequence model
Step 2 of 4: Acetylglutamate kinase, gene argB (plu4743), UniProt Q7MYD7, EC 2.7.2.8
  N-acetyl-L-glutamate + ATP = N-acetyl-L-glutamyl 5-phosphate + ADP [RHEA:14629]
  Location: Cytoplasm
  Function: Catalyzes the ATP-dependent phosphorylation of N-acetyl-L-glutamate.
  Evidence for the pathway: by sequence model
Step 3 of 4: N-acetyl-gamma-glutamyl-phosphate reductase, gene argC (plu4744), UniProt Q7MYD6, EC 1.2.1.38
  N-acetyl-L-glutamate 5-semialdehyde + phosphate + NADP(+) = N-acetyl-L-glutamyl 5-phosphate + NADPH + H(+) [RHEA:21588]
  Location: Cytoplasm
  Evidence for the pathway: by sequence model
Step 4 of 4: Acetylornithine/succinyldiaminopimelate aminotransferase, gene argD (plu0394), UniProt Q7N9E5, EC 2.6.1.11, 2.6.1.17
  N(2)-acetyl-L-ornithine + 2-oxoglutarate = N-acetyl-L-glutamate 5-semialdehyde + L-glutamate [RHEA:18049]
  N-succinyl-(2S,6S)-2,6-diaminopimelate + 2-oxoglutarate = (S)-2-succinylamino-6-oxoheptanedioate + L-glutamate [RHEA:11960]
  Cofactors: pyridoxal 5'-phosphate
  Location: Cytoplasm
  Evidence for the pathway: by sequence model

Sub-pathway: carbamoyl phosphate from bicarbonate
Step 1 of 1: Carbamoyl phosphate synthase small chain, gene carA (plu0603), UniProt Q7N8W2, EC 6.3.5.5
  hydrogencarbonate + L-glutamine + 2 ATP + H2O = carbamoyl phosphate + L-glutamate + 2 ADP + phosphate + 2 H(+) [RHEA:18633]
  L-glutamine + H2O = L-glutamate + NH4(+) [RHEA:15889]
  Function: Small subunit of the glutamine-dependent carbamoyl phosphate synthetase (CPSase). CPSase catalyzes the formation of carbamoyl phosphate from the ammonia moiety of glutamine, carbonate, and phosphate donated by ATP, constituting the first step of 2 biosynthetic pathways, one leading to arginine and/or urea and the other to pyrimidine nucleotides. The small subunit (glutamine amidotransferase) binds and cleaves glutamine to supply the large subunit with the substrate ammonia.
  Evidence for the pathway: by sequence model

Sub-pathway: L-arginine from L-ornithine and carbamoyl phosphate
Step 1 of 3: Ornithine carbamoyltransferase, gene argI (plu4490), UniProt Q7MZ18, EC 2.1.3.3
  carbamoyl phosphate + L-ornithine = L-citrulline + phosphate + H(+) [RHEA:19513]
  Location: Cytoplasm
  Function: Reversibly catalyzes the transfer of the carbamoyl group from carbamoyl phosphate (CP) to the N(epsilon) atom of ornithine (ORN) to produce L-citrulline.
  Evidence for the pathway: by sequence model
Step 2 of 3: Argininosuccinate synthase, gene argG (plu4742), UniProt Q7MYD8, EC 6.3.4.5
  L-citrulline + L-aspartate + ATP = 2-(N(omega)-L-arginino)succinate + AMP + diphosphate + H(+) [RHEA:10932]
  Location: Cytoplasm
  Evidence for the pathway: by sequence model
Step 3 of 3: Argininosuccinate lyase, gene argH (plu4741), UniProt Q7MYD9, EC 4.3.2.1
  2-(N(omega)-L-arginino)succinate = fumarate + L-arginine [RHEA:24020]
  Location: Cytoplasm
  Evidence for the pathway: by sequence model

Pathway: L-arginine biosynthesis (amino-acid biosynthesis) in Photorhabdus laumondii subsp. laumondii (strain DSM 15139 / CIP 105565 / TT01) (Photorhabdus luminescens subsp. laumondii).
